Possible Homo sapiens genes, matched automatically to the figure's text: MARCO, SYK, RAC1, CDC42

Caption: Model of Syk and SFK signaling in B. burgdorferi internalization. B. burgdorferi internalization is mediated by multiple phagocytic receptors, including the scavenger receptor MARCO and integrin β1. In our study, we investigated the roles of these two receptors in activating signaling pathways that lead to phagocytosis. We found that β1 integrin, via its NPxY motif, participates in the activation of Syk, while both MARCO and β1 integrin participate in the activation of the SFK pathway. These pathways have been shown in other systems to lead to the activation of small GTPases such as Rac1 and Cdc42. The small GTPases are important for the phagocytosis of B. burgdorferi via the activation of Wiskott-Aldrich syndrome protein (WASP) and Arp2/3, leading to F-actin polymerization and rearrangement.
Paper: Phagocytic Receptors Activate Syk and Src Signaling during Borrelia burgdorferi Phagocytosis. Tess L. Killpack, et al. Infect Immun. 2017 Oct;85(10):e00004-17. PMC5607427, F6
Pathway figure: Model of Syk and SFK signaling in B
